# GNB1 (G protein subunit beta 1)

Organism: Homo sapiens
Source: PhosphoSitePlus regulatory sites

Modified sites with a known effect (2):
- K23 ubiquitylation: NQIRDARkACADATL | function: phosphorylation | process: signaling pathway regulation | note: KCTD2/KCTD5-CUL3-RING E3 ligase promotes cAMP signaling in cancer-derived cell lines | PMID 34342229
- H266 phosphorylation: QELMTYShDNIICGI | domain WD40 | function: activity, induced | note: receptor-independent activation of G proteins regulation of cAMP synthesis and contractility | PMID 12486123; 17363702

Protein type: G protein; G protein, heterotrimeric; G protein, heterotrimeric beta
UniProt: P62873
